Mlh1 (MGI:MGI:101938)
GO-CAM causal activity model. Organism: Mus musculus.

Annotated activities:
- Mlh1 has chromatin binding [direct assay: PMID 14716311]
- Mlh1 has guanine/thymine mispair binding [genetic interaction: PMID 16713580]
- Mlh1 acts causally upstream of or within male meiosis chromosome segregation [mutant phenotype: PMID 25533956]
- Mlh1 acts causally upstream of or within leptotene [mutant phenotype: PMID 17010969]
- Mlh1 acts causally upstream of or within somatic recombination of immunoglobulin gene segments (occurs in B cell; occurs in spleen) [mutant phenotype: PMID 11828012]
- Mlh1 acts causally upstream of or within meiotic telomere clustering [mutant phenotype: PMID 17010969]
- Mlh1 acts causally upstream of or within somatic hypermutation of immunoglobulin genes [mutant phenotype: PMID 10429667]
- Mlh1 acts causally upstream of or within somatic recombination of immunoglobulin genes involved in immune response [genetic interaction: PMID 12743174]
- Mlh1 acts causally upstream of or within DNA repair [mutant phenotype: PMID 13679151]
- Mlh1 acts causally upstream of or within homologous chromosome pairing at meiosis (occurs in spermatocyte) [mutant phenotype: PMID 8674118]
- Mlh1 acts causally upstream of or within female meiosis chromosome segregation [mutant phenotype: PMID 25533956]
- Mlh1 acts causally upstream of or within isotype switching [mutant phenotype: PMID 12743174]
- Mlh1 acts causally upstream of or within meiotic spindle midzone assembly [mutant phenotype: PMID 10385520]
- Mlh1 acts causally upstream of or within response to bacterium [expression pattern: PMID 23012479]
- Mlh1 acts causally upstream of or within meiotic cell cycle [direct assay: PMID 12091911]
- Mlh1 acts causally upstream of or within homologous chromosome segregation (occurs in oocyte) [mutant phenotype: PMID 25533956]
- Mlh1 acts causally upstream of or within resolution of meiotic recombination intermediates [mutant phenotype: PMID 12217320]
- Mlh1 acts causally upstream of or within DNA damage response [mutant phenotype: PMID 16204034]
- Mlh1 acts causally upstream of or within nuclear-transcribed mRNA poly(A) tail shortening [mutant phenotype: PMID 11337385]
- Mlh1 acts causally upstream of or within double-strand break repair via nonhomologous end joining [mutant phenotype: PMID 15084308]
- Mlh1 acts causally upstream of or within oogenesis [mutant phenotype: PMID 8674118]
- Mlh1 acts causally upstream of or within negative regulation of mitotic recombination [mutant phenotype: PMID 15480418]
- Mlh1 acts causally upstream of or within meiotic chromosome segregation [mutant phenotype: PMID 12217320]
- Mlh1 acts causally upstream of or within male meiotic nuclear division (occurs in spermatocyte) [mutant phenotype: PMID 15467367]
- Mlh1 acts causally upstream of or within mismatch repair [sequence orthology: PMID 23603115]
- Mlh1 acts causally upstream of or within reciprocal meiotic recombination [mutant phenotype: PMID 8673133]
- Mlh1 acts causally upstream of or within meiotic metaphase I homologous chromosome alignment [mutant phenotype: PMID 10385520]
- Mlh1 acts causally upstream of or within intrinsic apoptotic signaling pathway in response to DNA damage [mutant phenotype: PMID 14562041]
- Mlh1 acts causally upstream of or within spermatogenesis [mutant phenotype: PMID 12217320]
- Mlh1 acts causally upstream of or within homologous chromosome segregation (occurs in spermatocyte) [mutant phenotype: PMID 25533956]
Other statements:
- Mlh1 (located in chiasma (part of primary spermatocyte)) [direct assay: PMID 17291760]
- Mlh1 (located in chiasma (part of spermatocyte)) [direct assay: PMID 17696610]
- Mlh1 (located in chiasma (part of spermatocyte)) [direct assay: PMID 31839538]
- Mlh1 (located in chiasma (part of spermatocyte; existence starts and ends during pachytene)) [direct assay: PMID 28031483]
- Mlh1 (located in chiasma) [direct assay: PMID 30718482]
- Mlh1 (located in chromosome) [direct assay: PMID 11934988]
- Mlh1 (located in condensed chromosome) [direct assay: PMID 12091911]
- Mlh1 (located in condensed nuclear chromosome (part of spermatocyte)) [direct assay: PMID 23555294]
- Mlh1 (located in late recombination nodule) [direct assay: PMID 27760146]
- Mlh1 (located in male germ cell nucleus (part of spermatocyte)) [direct assay: PMID 17696610]
- Mlh1 (located in synaptonemal complex (part of spermatocyte)) [direct assay: PMID 15467367]
- Mlh1 (located in synaptonemal complex (part of testis; part of spermatocyte)) [direct assay: PMID 16260499]
- Mlh1 (located in synaptonemal complex) [sequence similarity: PMID 16968740]
- Mlh1 (part of MutLalpha complex (part of oocyte)) [direct assay: PMID 22164254]
- Mlh1 (part of MutLalpha complex) [direct assay: PMID 16713580]